Organism: Homo sapiens
Source: UniProt tissue, tissue

Members (2):
1. ABCA5, DMTF1

Category: Multiple regions of the brain